L-methionine biosynthesis via salvage pathway in Bacillus cereus (strain Q1)

Class: Amino-acid biosynthesis

Sub-pathway: S-methyl-5-thio-alpha-D-ribose 1-phosphate from S-methyl-5'-thioadenosine (hydrolase route)
Step 2 of 2: Methylthioribose kinase, gene mtnK (BCQ_3823), UniProt B9IWP6, EC 2.7.1.100
  5-(methylsulfanyl)-D-ribose + ATP = 5-(methylsulfanyl)-alpha-D-ribose 1-phosphate + ADP + H(+) [RHEA:22312]
  Function: Catalyzes the phosphorylation of methylthioribose into methylthioribose-1-phosphate.
  Evidence for the pathway: by sequence model

Sub-pathway: L-methionine from S-methyl-5-thio-alpha-D-ribose 1-phosphate
Step 2 of 6: Methylthioribulose-1-phosphate dehydratase, gene mtnB (BCQ_3828), UniProt B9IWQ1, EC 4.2.1.109
  5-(methylsulfanyl)-D-ribulose 1-phosphate = 5-methylsulfanyl-2,3-dioxopentyl phosphate + H2O [RHEA:15549]
  Cofactors: Zn(2+)
  Evidence for the pathway: by sequence model
Step 3 of 6: 2,3-diketo-5-methylthiopentyl-1-phosphate enolase, gene mtnW (BCQ_3826), UniProt B9IWP9, EC 5.3.2.5
  5-methylsulfanyl-2,3-dioxopentyl phosphate = 2-hydroxy-5-methylsulfanyl-3-oxopent-1-enyl phosphate [RHEA:18769]
  Cofactors: Mg(2+)
  Evidence for the pathway: by sequence model
Step 4 of 6: 2-hydroxy-3-keto-5-methylthiopentenyl-1-phosphate phosphatase, gene mtnX (BCQ_3827), UniProt B9IWQ0, EC 3.1.3.87
  2-hydroxy-5-methylsulfanyl-3-oxopent-1-enyl phosphate + H2O = 1,2-dihydroxy-5-(methylsulfanyl)pent-1-en-3-one + phosphate [RHEA:14481]
  Evidence for the pathway: by sequence model
